MNXR137794: Pseudomonas UDP-3-O-(acyl)glucosamine acyltransferase

Reaction: UDP-3-O-(3OH-C10:0)-D-glucosamine + D-3-Hydroxydodecanoyl-[acp] = ACP + UDP-2-NH-(3OH-C12:0),3-O-(3OH-C10:0)glucosamine
Not balanced or not checked.
Compounds:
- UDP-3-O-(3OH-C10:0)-D-glucosamine (MNXM13214; seedM:cpd17072)
- D-3-Hydroxydodecanoyl-[acp] (MNXM733306; seedM:cpd11480)
- ACP (MNXM740696; seedM:cpd11493)
- UDP-2-NH-(3OH-C12:0),3-O-(3OH-C10:0)glucosamine (MNXM9203; seedM:cpd17070)

The same reaction in each source database:
- ModelSEED rxn13881 (Pseudomonas UDP-3-O-(acyl)glucosamine acyltransferase; PA_U23GAAT): D-3-Hydroxydodecanoyl-[acp] + UDP-3-O-(3OH-C10:0)-D-glucosamine = ACP + UDP-2-NH-(3OH-C12:0),3-O-(3OH-C10:0)glucosamine
